Glycolysis in Rhodobacter capsulatus (Rhodopseudomonas capsulata)

Class: Carbohydrate degradation

Sub-pathway: D-glyceraldehyde 3-phosphate and glycerone phosphate from D-glucose
Step 4 of 4: Fructose-bisphosphate aldolase 2, gene cbbA, UniProt P50923, EC 4.1.2.13
  beta-D-fructose 1,6-bisphosphate = D-glyceraldehyde 3-phosphate + dihydroxyacetone phosphate [RHEA:14729]
  Cofactors: Zn(2+)
  Function: Catalyzes the aldol condensation of dihydroxyacetone phosphate (DHAP or glycerone-phosphate) with glyceraldehyde 3-phosphate (G3P) to form fructose 1,6-bisphosphate (FBP) in gluconeogenesis and the reverse reaction in glycolysis.
